Organism: Homo sapiens

Regulation collected from pathway and interaction resources:
- ATM (Serine-protein kinase ATM) acts on [this gene product] [SPIKE; PMID 17525332]
- AR (Androgen receptor) regulates transcription of [this gene product] [HTRIdb; PMID 20610535]
- FOXP3 (Forkhead box protein P3) regulates transcription of [this gene product] [HTRIdb; PMID 20554955]
- STAT6 (Signal transducer and activator of transcription 6) regulates transcription of [this gene product] [PAZAR; PMID 21828071]
- TP53 (Cellular tumor antigen p53) induces transcription of [this gene product] [PAZAR, SIGNOR, DoRothEA confidence D; PMID 23776040]
- Binding partners, no direction known: APP [HINT, InnateDB; PMID 21244100, 21832049]; DISC1 [HINT, SPIKE; PMID 33961781, 17043677, 17145710]; NDE1 [HPRD, Lit-BM-17, SPIKE; PMID 16682949]

Intercellular roles and location: intracellular

Target: ZNF365
Identifier: Q70YC4
Protein name: Talanin